CPD-12981 (cpd23673) in ModelSEED biochemistry

formula C6H6O6R, charge -1; SMILES *O[C@@H]1OC(C(=O)[O-])=C[C@H](O)[C@@H]1O

Synonyms: a 4-deoxy-alpha-L-erythro-hex-4-enopyranuronoside; an oligosaccharide with 4-deoxy-alpha-L-erythro-hex-4-enopyranuronosyl end; an oligosaccharide with 4-deoxy-alpha-L-erythro-hex-4-enuronosyl end

MetaCyc CPD-12981

Formed in:
- Polysaccharides-with-L-guluronates <=> H2O + CPD-12981 (rxn18939, EC 4.2.2.11)
Consumed in:
- CPD-12981 <=> 4-deoxy-L-erythro-hex-4-enopyranuronate (rxn45454, EC 4.2.2.26)